RBM42: innate immunity interactions
Curated in InnateDB. Organism: Homo sapiens.

APP interacts with RBM42 (physical association). protein array, PMID 21832049